Reaction: Fe(2+) (MNXM1370983) + Biliverdin c (MNXM167327) + 3 NADP(+) (MNXM5) + CO (MNXM726637) + 3 H2O (WATER) = 3 O2 (MNXM735438) + ferroheme c (MNXM737470) + 3 NADPH (MNXM738702)
Not balanced or not checked.
Compounds:
- Fe(2+) (MNXM1370983; chebi:29033), Fe, charge 2, SMILES [Fe+2]
- Biliverdin c (MNXM167327; sabiorkM:28347)
- NADP(+) (MNXM5; chebi:58349), C21H25N7O17P3, charge -3, SMILES NC(=O)C1=CC=C[N+]([C@@H]2O[C@H](COP(=O)([O-])OP(=O)([O-])OC[C@H]3O[C@@H](N4C=NC5=C4N=CN=C5N)[C@H](OP(=O)([O-])[O-])[C@@H]3O)[C@@H](O)[C@H]2O)=C1
- CO (MNXM726637; chebi:17245), CO, charge 0, SMILES [C-]#[O+]
- H2O (WATER; mnx:WATER), H2O, charge 0, SMILES [H]O[H]
- O2 (MNXM735438; chebi:15379), O2, charge 0, SMILES O=O
- ferroheme c (MNXM737470; chebi:60562), C34H36FeN4O4S2, charge 0, SMILES CC1=C(CCC(=O)O)C2=CC3=[N+]4C(=CC5=C(C)C(C(C)S)=C6C=C7C(C)=C(C(C)S)C8=[N+]7[Fe-2]4(N2C1=C8)N56)C(C)=C3CCC(=O)O
- NADPH (MNXM738702; chebi:57783), C21H26N7O17P3, charge -4, SMILES NC(=O)C1=CN([C@@H]2O[C@H](COP(=O)([O-])OP(=O)([O-])OC[C@H]3O[C@@H](N4C=NC5=C4N=CN=C5N)[C@H](OP(=O)([O-])[O-])[C@@H]3O)[C@@H](O)[C@H]2O)C=CC1

The same reaction in each source database:
- SABIO-RK: 3 NADPH + 3 O2 + Heme c = 3 H2O + 3 NADP+ + Fe2+ + Carbon monoxide + Biliverdin c

Names: heme oxygenase (biliverdin-producing)
EC numbers: 1.14.14.18 (heme oxygenase (biliverdin-producing))
Source identifiers: SABIO-RK 13090
MetaNetX MNXR131742
